Organism: Pseudoalteromonas atlantica (strain T6c / ATCC BAA-1087)

Sub-pathway: succinate from succinyl-CoA (ligase route)
Step 1 of 1: Succinate--CoA ligase [ADP-forming] subunit beta, gene sucC (Patl_1801), UniProt Q15UW6, EC 6.2.1.5
  succinyl-CoA + ADP + phosphate => succinate + ATP + CoA [RHEA:17661]
  succinyl-CoA + GDP + phosphate => GTP + succinate + CoA [RHEA:22120]
  Cofactors: Mg(2+)
  Evidence for the pathway: by sequence model

Pathway: tricarboxylic acid cycle (carbohydrate metabolism) in Pseudoalteromonas atlantica (strain T6c / ATCC BAA-1087).
